hypothetical protein (PA1263)

Organism: Pseudomonas aeruginosa PAO1
Location: Cytoplasmic Membrane
Specific function: sequence-specific DNA binding, DNA binding

Gene Ontology
Function: sequence-specific DNA binding; DNA binding